MNXR139842: geranyl-diphosphate:2-O-methyl-3-methylflaviolin geranyltransferase (6-linalyl-2-O,3-dimethylflaviolin-forming)

Reaction: (2E)-geranyl diphosphate (MNXM100) + 2-O,3-dimethylflaviolin (MNXM145837) = diphosphate (MNXM11) + 6-linalyl-2-O,3-dimethylflaviolin (MNXM146514)
Mass and charge balanced.
EC numbers: 2.5.1.124 (6-linalyl-2-O,3-dimethylflaviolin synthase)

The same reaction in each source database:
- KEGG R11086 (geranyl-diphosphate:2-O-methyl-3-methylflaviolin geranyltransferase (6-linalyl-2-O,3-dimethylflaviolin-forming)): Geranyl diphosphate + 2-O,3-Dimethylflaviolin <=> Diphosphate + 6-Linalyl-2-O,3-dimethylflaviolin
- MetaCyc RXN-15422: geranyl diphosphate + 2-O,3-dimethylflaviolin => diphosphate + 6-linalyl-2-O,3-dimethylflaviolin
- Rhea 41007: 2-O,3-dimethylflaviolin + (2E)-geranyl diphosphate = 6-linalyl-2-O,3-dimethylflaviolin + diphosphate
- ModelSEED rxn46369: Geranyldiphosphate + 2-O,3-dimethylflaviolin = PPi + H+ + 6-(3,7-dimethylocta-1,6-dien-3-yl)-5,7-dihydroxy-2-methoxy-3-methylnaphthalene-1,4-dione
